Organism: Homo sapiens
Assembly: Heteropentamer

Components:
AQR (RNA helicase aquarius, UniProt O60306), 1 copy
ZNF830 (Zinc finger protein 830, UniProt Q96NB3), 1 copy
XAB2 (Pre-mRNA-splicing factor SYF1, UniProt Q9HCS7), 1 copy
ISY1 (Pre-mRNA-splicing factor ISY1 homolog, UniProt Q9ULR0), 1 copy
PPIE (Peptidyl-prolyl cis-trans isomerase E, UniProt Q9UNP9), 1 copy

EC: 3.6.4.13
Rhea reactions: RHEA:13065
Evidence: physical interaction evidence used in manual assertion (ECO:0000353); intact:EBI-16139277
References: PMID 37165190, PMID 37369199, PMID 25599396

Complex: Intron-binding complex
Complex Portal accession: CPX-8065
Also called: IBC complex

Spliceosomal complex with an important role in guiding the multifunctional RNA helicase AQR, to bind precursor-mRNA introns at a defined position on the intron. AQR is required for efficient pre-mRNA splicing, connecting, and potentially fixing, intron nucleotides that lie upstream of the extended U2/branch site helix and downstream from the extended U6/intron helix This allows the intron located between these regions to loop out, and thus prevents the intron from interfering with the spliceosome’s core machinery. The introns potentially contain intronic small nucleolar RNAs (snoRNAs) that are processed during spliceosome assembly,

Gene Ontology: 3'-5' RNA helicase activity (GO:0034458); double-stranded RNA binding (GO:0003725); spliceosomal complex (GO:0005681); ATP binding (GO:0005524); mRNA splicing, via spliceosome (GO:0000398)